A drug

[Properties]
Formula: C9H8ClN5S
Exact mass: 253.0189
Mol weight: 253.71

[Efficacy]
Muscle relaxant, alpha2-Adrenergic receptor agonist

[Targets]
ADRA2

[Pathways of the targets]
Neuroactive ligand-receptor interaction (hsa04080)

[Metabolism]
Enzyme: CYP1A2

[Interactions]
Drug interaction

[Class]
Cardiovascular agent
DG01456  Adrenergic receptor agonist
DG01450  alpha-Adrenergic receptor agonist
DG01449  alpha2-Adrenergic receptor agonist
Musculo-skeletal system agent
DG02029  Muscle relaxant
DG01974  Centrally acting muscle relaxant
Metabolizing enzyme substrate
DG01892  CYP1A2 substrate

Name of this drug: Tizanidine (INN)
KEGG drug D08611
Also called: Sirdalud (TN)

[Classification]
Anatomical Therapeutic Chemical (ATC) classification > M MUSCULO-SKELETAL SYSTEM > M03 MUSCLE RELAXANTS > M03B MUSCLE RELAXANTS, CENTRALLY ACTING AGENTS > M03BX Other centrally acting agents > M03BX02 Tizanidine
Drug groups > Cardiovascular agent > DG01456  Adrenergic receptor agonist > DG01450  alpha-Adrenergic receptor agonist > DG01449  alpha2-Adrenergic receptor agonist > DG00773  Tizanidine
Drug groups > Musculo-skeletal system agent > DG02029  Muscle relaxant > DG01974  Centrally acting muscle relaxant > DG00773  Tizanidine
Drug groups > Metabolizing enzyme substrate > DG01892  CYP1A2 substrate > DG00773  Tizanidine
Target-based classification of drugs > G Protein-coupled receptors > Rhodopsin family > Adrenaline > ADRA2
Drug metabolizing enzymes and transporters [br08309.html] > Drug metabolizing enzymes

[Comment]
Imidazoline derivative
Same as: C07452
ATC code: M03BX02
Chemical structure group: DG00773
Product (DG00773): D00776<JP/US>

[Cross-references]
CAS: 51322-75-9
PubChem: 96025295
LigandBox: D08611
NIKKAJI: J11.180E
